Yilmaz2016 - Genome scale metabolic model - Caenorhabditis elegans (iCEL1273) (BioModels MODEL1604210000): Glycosylphosphatidylinositol(GPI)-anchor biosynthesis
Organism: Caenorhabditis elegans
3 reactions and 4 genes.

reaction | equation | compartment | EC | gene rule | PMID
RC05916: UDP-N-acetyl-D-glucosamine:phosphatidylinositol N-acetyl-D-glucosaminyltransferase | UDP-N-acetyl-D-glucosamine + Phosphatidylinositol ⇌ UDP + N-Acetyl-D-glucosaminylphosphatidylinositol + H+ | cytosol | - | pigq-1 [F01G4.5] or pigc-1 [T20D3.8] or piga-1 | -
RC03482: N-Acetyl-D-glucosaminylphosphatidylinositol acetyhydrolase | N-Acetyl-D-glucosaminylphosphatidylinositol + H2O ⇌ D-glucosaminylphosphatidylinositol + Acetate | cytosol | - | pigl-1 [Y52B11C.1] | -
Boundary reactions, cytosol, leaves the system: D-glucosaminylphosphatidylinositol.

Genes: pigq-1, pigc-1, piga-1, pigl-1